Pathway figure: Cross-reactive, prM and fusion-loop Abs facilitate immature DENV entry through FcG receptor and mediate enhanced DENV replication by following the intrinsic ADE pathway
Paper: Antibody-Dependent Enhancement: A Challenge for Developing a Safe Dengue Vaccine. Rahul Shukla, et al. Front Cell Infect Microbiol. 2020;10:572681. PMC7642463, F1
Possible Homo sapiens genes, matched automatically to the figure's text: DDX41, NECTIN1, NR1I2, ATP6AP2, IL10, IFN1@, IFNA1, IFNA2, IFNA17, IFNA4, IFNA5, IFNA6, IFNA7, IFNA8, IFNA10, IFNA13, IFNA14, IFNA16, IFNA21, IFNB1, CISH

Caption: Cross-reactive, prM and fusion-loop Abs facilitate immature DENV entry through Fcγ receptor and mediate enhanced DENV replication by following the intrinsic ADE pathway. (Left half) DENV attaches to a host cell surface and is endocytosed followed by virus-endosomal membrane fusion leading to the release of viral genome. Post-release, viral RNA is translated and the viral genome is replicated. Virus assembly occurs on the surface of the endoplasmic reticulum, and immature viral particles mature into their infectious form in the Golgi network. These mature viruses are then released from the cell and ready to infect other cells. (Right half) Cross-reactive Abs bind with immature non-infectious particles turning into infectious virus-Ab immune complexes (V-Ab IC) which then bind with the Fc receptor bearing cells. This assembly down-regulates the DENV-specific pattern recognition receptor (PRRs) signaling, inhibits type I interferon (IFNα/β) release and activates production of Interleukin-10 (IL-10) which causes up-regulation of Suppressor of Cytokine Signaling (SOCS) family. Henceforth, controlled mature DENV production is lost, resulting into manifold increase in wide-range of immature viruses which leads to the extrinsic-ADE pathway by infecting other cells via binding with cross-reactive Abs (Figure is adapted from Halstead et al., under Copyright license, # 4852311472038 and generated in Biorender.com).
